MNXR191565: benzyl acuminosidase

Reaction: beta-D-apiofuranosyl-(1->6)-D-glucose + benzyl alcohol = Icariside F2 + H2O
Mass and charge balanced.
Compounds:
- beta-D-apiofuranosyl-(1->6)-D-glucose (MNXM1106905; metacycM:CPD-9004), C11H20O10, charge 0, SMILES OC[C@@]1(O)CO[C@@H](OC[C@H]2O[C@@H](O)[C@H](O)[C@@H](O)[C@@H]2O)[C@@H]1O
- benzyl alcohol (MNXM562; chebi:17987), C7H8O, charge 0, SMILES OCC1=CC=CC=C1
- Icariside F2 (MNXM97929; chebi:181622), C18H26O10, charge 0, SMILES OC[C@@]1(O)CO[C@@H](OC[C@H]2O[C@@H](OCC3=CC=CC=C3)[C@H](O)[C@@H](O)[C@@H]2O)[C@@H]1O
- H2O (WATER; mnx:WATER), H2O, charge 0, SMILES [H]O[H]
EC numbers: 3.2.1.149 (beta-primeverosidase)

The same reaction in each source database:
- MetaCyc RXN-13696 (benzyl acuminosidase): benzyl acuminose + H2O => benzyl alcohol + beta-D-apiofuranosyl-(1->6)-D-glucose
- ModelSEED rxn45181 (benzyl acuminosidase): H2O + benzyl 6-O-beta-D-apiofuranosyl-beta-D-glucopyranoside = Phenylcarbinol + beta-D-apiofuranosyl-(1->6)-D-glucose
